A KEGG ortholog group

Pathways:
- Cytokine-cytokine receptor interaction (map04060)
- Viral protein interaction with cytokine and cytokine receptor (map04061)
- NF-kappa B signaling pathway (map04064)
- TNF signaling pathway (map04668)
- Type I diabetes mellitus (map04940)
- Human T-cell leukemia virus 1 infection (map05166)
- Herpes simplex virus 1 infection (map05168)

Diseases:
- Leprosy (H00344)
- Myocardial infarction (H01730)

Functional classification:
- KEGG Orthology (KO) > Brite Hierarchies > Protein families: signaling and cellular processes > Cytokines and neuropeptides
- Cytokines and neuropeptides > Cytokines > Tumor necrosis fators

Name of this ortholog: lymphotoxin alpha (TNF superfamily, member 1)
KEGG ortholog K05468
Symbol: LTA, TNFB

Genes in model organisms:
- Homo sapiens (human): LTA
- Mus musculus (house mouse): Lta
- Rattus norvegicus (rat): Lta
- Danio rerio (zebrafish): tnfb

Cross-references:
- GO: 0005164

References:
- Kobayashi Y et al. Cloning and expression of human lymphotoxin mRNA derived from a human T cell hybridoma. J Biochem 100:727-33 (1986) PMID:3536896
